Compound: L-2-Aminoadipate adenylate
KEGG compound C05560
Also called: 5-Adenylyl-2-aminoadipate; alpha-Aminoadipoyl-C6-AMP

[Properties]
* Formula: C16H23N6O10P
* Exact mass: 490.1213
* Mol weight: 490.36

[Reactions]
* L-2-Aminoadipate + ATP <=> L-2-Aminoadipate adenylate + Diphosphate (R03098, EC 1.2.1.95)
* L-2-Aminoadipate adenylate + Holo-Lys2 <=> alpha-Aminoadipoyl-S-acyl enzyme + AMP (R04863, EC 1.2.1.95)

[Pathways]
* Lysine biosynthesis (map00300)
* Metabolic pathways (map01100)
* Biosynthesis of secondary metabolites (map01110)

[Modules]
* Lysine biosynthesis, AAA pathway, 2-oxoglutarate => 2-aminoadipate => lysine (M00030)

[Cross-references]
* PubChem: 7891
* NIKKAJI: J2.756.232I
